Butanoate metabolism
Organism: Homo sapiens
Source: KEGG-PC, pathway

Members (16):
AACS, ABAT, ACADS, ACADSB, ACAT1, ACSM5, AKR1B10, ALDH5A1, BDH1, E9PF18, ECHS1, HMGCL, L2HGDH, OXCT2, PDHB, Q5VZ30